Increased, synaptic release leads to Increased, extracellular serotonin
Key event relationship 1527, AOP-Wiki
Upstream event: Increased, synaptic release
Downstream event: Increased, extracellular serotonin

Part of:
- Serotonin transporter activation to seizure (AOP 223)
- Serotonin transporter activation to depression (AOP 224)
- Serotonin transporter activation to agitation (AOP 225)